EC 1.1.1.62: 17beta-estradiol 17-dehydrogenase (BRENDA) (part 5 of 9)
Reaction: 17beta-estradiol + NAD(P)+ = estrone + NAD(P)H + H+

Bydal, P.; Luu-The, V.; Labrie, F.; Poirier, D. Steroidal lactones as inhibitors of 17beta-hydroxysteroid dehydrogenase type 5: Chemical synthesis, enzyme inhibitory activity, and assessment of estrogenic and androgenic activities (2008), Eur. J. Med. Chem., 44, 632-644.
Organisms: Homo sapiens
Substrates and products: 4-androstene-3,17-dione + NADPH + H+ -> testosterone + NADP+
Inhibitors (-): (10R,13S,17R)-10,13-dimethyl-1,2,7,8,9,10,11,12,13,14,15,16-dodecahydro-3'H-spiro[cyclopenta[a]phenanthrene-17,2'-furan]-3,5',6(4'H)-trione (0.003 mM, 45% inhibition, substrate: 4-androstene-3,17-dione); (10R,13S,17R)-10,13-dimethyl-1,6,7,8,9,10,11,12,13,14,15,16-dodecahydro-3'H-spiro[cyclopenta[a]phenanthrene-17,2'-furan]-3,5'(2H,4'H)-dione (0.003 mM, 61% inhibition, substrate: 4-androstene-3,17-dione; 0.003 mM, 63% inhibition, substrate: 4-androstene-3,17-dione); (13S,17R)-13-methyl-4',5',6,7,8,9,11,12,13,14,15,16-dodecahydro-3'H-spiro[cyclopenta[a]phenanthrene-17,2'-furan]-3,5'-diol (0.003 mM, 61% inhibition, substrate: 4-androstene-3,17-dione); (13S,17R)-3-hydroxy-13-methyl-3',4',6,7,8,9,11,12,13,14,15,16-dodecahydro-5'H-spiro[cyclopenta[a]phenanthrene-17,2'-furan]-5'-one (0.003 mM, 79% inhibition, substrate: 4-androstene-3,17-dione); (13S,17R)-3-hydroxy-13-methyl-5'-propyl-4',5',6,7,8,9,11,12,13,14,15,16-dodecahydrospiro[cyclopenta[a]phenanthrene-17,2'-pyran]-6'(3'H)-one (0.003 mM, 83% inhibition, substrate: 4-androstene-3,17-dione); (13S,17R)-3-hydroxy-5',13-dimethyl-4',5',6,7,8,9,11,12,13,14,15,16-dodecahydrospiro[cyclopenta[a]phenanthrene-17,2'-pyran]-6'(3'H)-one (0.003 mM, 94% inhibition, substrate: 4-androstene-3,17-dione); (13S,17R)-5',13-dimethyl-4',5',6,7,8,9,11,12,13,14,15,16-dodecahydrospiro[cyclopenta[a]phenanthrene-17,2'-pyran]-6'(3'H)-one (0.003 mM, 94% inhibition, substrate: 4-androstene-3,17-dione); (13S,17R)-5',5',13-trimethyl-4',5',6,7,8,9,11,12,13,14,15,16-dodecahydrospiro[cyclopenta[a]phenanthrene-17,2'-pyran]-6'(3'H)-one (0.003 mM, 95% inhibition, substrate: 4-androstene-3,17-dione); (13S,17S)-13-methyl-4',5',6,7,8,9,11,12,13,14,15,16-dodecahydrospiro[cyclopenta[a]phenanthrene-17,2'-pyran]-6'(3'H)-one (0.003 mM, 95% inhibition, substrate: 4-androstene-3,17-dione); (13S,17S)-3-hydroxy-13-methyl-3',4',6,7,8,9,11,12,13,14,15,16-dodecahydro-5'H-spiro[cyclopenta[a]phenanthrene-17,2'-furan]-5'-one (0.003 mM, 45% inhibition, substrate: 4-androstene-3,17-dione); (13S,17S)-3-hydroxy-13-methyl-4',5',6,7,8,9,11,12,13,14,15,16-dodecahydrospiro[cyclopenta[a]phenanthrene-17,2'-pyran]-6'(3'H)-one (0.003 mM, 95% inhibition, substrate: 4-androstene-3,17-dione); (13S,17S)-3-hydroxy-13-methyl-6,7,8,9,11,12,13,14,15,16-decahydro-7'H-spiro[cyclopenta[a]phenanthrene-17,2'-oxepan]-7'-one (0.003 mM, 93% inhibition, substrate: 4-androstene-3,17-dione); (2'R,13S)-3-hydroxy-13-methyl-6,7,8,9,11,12,13,14,15,16-decahydrospiro[cyclopenta[a]phenanthrene-17,2'-pyran]-6'(3'H)-one (0.003 mM, 92% inhibition, substrate: 4-androstene-3,17-dione); (2'R,13S)-3-hydroxy-4',13-dimethyl-4',5',6,7,8,9,11,12,13,14,15,16-dodecahydrospiro[cyclopenta[a]phenanthrene-17,2'-pyran]-6'(3'H)-one (0.003 mM, 94% inhibition, substrate: 4-androstene-3,17-dione); (2'R,13S)-3-hydroxy-5',5',13-trimethyl-4',5',6,7,8,9,11,12,13,14,15,16-dodecahydrospiro[cyclopenta[a]phenanthrene-17,2'-pyran]-6'(3'H)-one (0.003 mM, 94% inhibition, substrate: 4-androstene-3,17-dione); (2'R,13S)-5'-cyclopropyl-3-hydroxy-13-methyl-4',5',6,7,8,9,11,12,13,14,15,16-dodecahydrospiro[cyclopenta[a]phenanthrene-17,2'-pyran]-6'(3'H)-one (0.003 mM, 91% inhibition, substrate: 4-androstene-3,17-dione); (2'R,13S)-methyl 3-hydroxy-13-methyl-6'-oxo-3',4',5',6,6',7,8,9,11,12,13,14,15,16-tetradecahydrospiro[cyclopenta[a]phenanthrene-17,2'-pyran]-5'-carboxylate (0.003 mM, 92% inhibition, substrate: 4-androstene-3,17-dione); (6aS,6bR,10aR)-2-hydroxy-6a-methyl-5,6,6a,6b,9,10,10a,11,11a,11b,12,13-dodecahydronaphtho[2',1':4,5]indeno[1,2-b]pyran-8(4bH)-one (0.003 mM, 52% inhibition, substrate: 4-androstene-3,17-dione); (6aS,6bS,10aS)-2-hydroxy-6a-methyl-5,6,6a,6b,9,10,10a,11,11a,11b,12,13-dodecahydronaphtho[2',1':4,5]indeno[1,2-b]pyran-8(4bH)-one (0.003 mM, 85% inhibition, substrate: 4-androstene-3,17-dione); (6aS,6bS,11aS)-2-hydroxy-6a-methyl-4b,5,6,6a,6b,9,10,11,11a,12,12a,12b,13,14-tetradecahydro-8H-naphtho[2',1':4,5]indeno[1,2-b]oxepin-8-one (0.003 mM, 91% inhibition, substrate: 4-androstene-3,17-dione)
Inhibitors (-): (6aS,6bS,9aR)-2-hydroxy-6a-methyl-4b,5,6,6a,6b,9,9a,10,10a,10b,11,12-dodecahydro-8H-naphtho[2',1':4,5]indeno[1,2-b]furan-8-one (0.003 mM, 62% inhibition, substrate: 4-androstene-3,17-dione); S-[(7R,10R,13S,17R)-10,13-dimethyl-3,5'-dioxo-1,2,3,4',5',6,7,8,9,10,11,12,13,14,15,16-hexadecahydro-3'H-spiro[cyclopenta[a]phenanthrene-17,2'-furan]-7-yl] ethanethioate (0.003 mM, 57% inhibition, substrate: 4-androstene-3,17-dione)
IC50: 0.000016 mM for (13S,17R)-3-hydroxy-5',13-dimethyl-4',5',6,7,8,9,11,12,13,14,15,16-dodecahydrospiro[cyclopenta[a]phenanthrene-17,2'-pyran]-6'(3'H)-one; 0.000019 mM for (13S,17R)-3-hydroxy-4',13-dimethyl-4',5',6,7,8,9,11,12,13,14,15,16-dodecahydrospiro[cyclopenta[a]phenanthrene-17,2'-pyran]-6'(3'H)-one; 0.00002 mM for (13S,17S)-3-hydroxy-13-methyl-4',5',6,7,8,9,11,12,13,14,15,16-dodecahydrospiro[cyclopenta[a]phenanthrene-17,2'-pyran]-6'(3'H)-one; 0.000028 mM for (13S,17R)-3-hydroxy-5',5',13-trimethyl-4',5',6,7,8,9,11,12,13,14,15,16-dodecahydrospiro[cyclopenta[a]phenanthrene-17,2'-pyran]-6'(3'H)-one; 0.000042 mM for (13S,17S)-3-hydroxy-13-methyl-6,7,8,9,11,12,13,14,15,16-decahydro-7'H-spiro[cyclopenta[a]phenanthrene-17,2'-oxepan]-7'-one; 0.000049 mM for (13S,17R)-3-hydroxy-13-methyl-6,7,8,9,11,12,13,14,15,16-decahydrospiro[cyclopenta[a]phenanthrene-17,2'-pyran]-6'(3'H)-one; 0.000066 mM for (6aS,6bS,11aS)-2-hydroxy-6a-methyl-4b,5,6,6a,6b,9,10,11,11a,12,12a,12b,13,14-tetradecahydro-8H-naphtho[2',1':4,5]indeno[1,2-b]oxepin-8-one; 0.000072 mM for methyl (13S,17R)-3-hydroxy-13-methyl-6'-oxo-3',4',5',6,6',7,8,9,11,12,13,14,15,16-tetradecahydrospiro[cyclopenta[a]phenanthrene-17,2'-pyran]-5'-carboxylate; 0.000107 mM for (13S,17R)-5'-cyclopropyl-3-hydroxy-13-methyl-4',5',6,7,8,9,11,12,13,14,15,16-dodecahydrospiro[cyclopenta[a]phenanthrene-17,2'-pyran]-6'(3'H)-one
Source tissue: HEK-293 cell; prostate
Names used: 17beta-HSD5; 17beta-hydroxysteroid dehydrogenase type 5

Day, J.M.; Foster, P.A.; Tutill, H.J.; Parsons, M.F.; Newman, S.P.; Chander, S.K.; Allan, G.M.; Lawrence, H.R.; Vicker, N.; Potter, B.V.; Reed, M.J.; Purohit, A. 17beta-Hydroxysteroid dehydrogenase type 1, and not type 12, is a target for endocrine therapy of hormone-dependent breast cancer (2008), Int. J. Cancer, 122, 1931-1940.
Organisms: Homo sapiens
Protein: HSD17B1 (P14061)
Substrates and products: estrone + NAD(P)H + H+ -> estradiol-17beta + NAD(P)+
Inhibitors (-): STX1040
IC50: 0.000027 mM for STX1040
Source tissue: breast cancer cell line
Cloning: the complete 17beta-HSD1 (HSD17B131) and 17beta-HSD12 (HSD17B12) cDNA sequences are cloned into the pCEP4 expression vector for expression in 293-EBNA cells
Application: medicine (17beta-HSD1 inhibitors such as STX1040 may provide a treatment for hormone-dependent breast cancer)
Names used: 17beta-HSD1; 17beta-hydroxysteroid dehydrogenase type 1

Chen, G.; Bourneuf, E.; Marklund, S.; Zamaratskaia, G.; Madej, A.; Lundstroem, K. Gene expression of 3beta-hydroxysteroid dehydrogenase and 17beta-hydroxysteroid dehydrogenase in relation to androstenone, testosterone, and estrone sulphate in gonadally intact male and castrated pigs (2007), J. Anim. Sci., 85, 2457-2463.
Organisms: Sus scrofa
Source tissue: liver (17betaHSD gene expression in liver, but not in testis, varies negatively with fat androstenone concentration. Immunocastrated and surgically castrated male pigs show significant increase of 3betaHSD expression. Fat androstenone is negatively correlated with liver 17betaHSD gene expression. The mRNA expression is generally much greater from the 3betaHSD than from the 17betaHSD gene); liver (male pigs with high androstenone concentrations in fat have low 3betaHSD gene expression in liver and testis. Immunocastrated and surgically castrated male pigs shows significant increase of 3betaHSD expression. Fat androstenone is negatively correlated with liver 3betaHSD gene expression. The mRNA expression is generally much greater from the 3betaHSD than from the 17betaHSD gene); testis (Immunocastrated and surgically castrated male pigs shows significant increase of 17betaHSD expression. The mRNA expression is generally much greater from the 3betaHSD than from the 17betaHSD gene); testis (male pigs with high androstenone concentrations in fat have low 3betaHSD gene expression in liver and testis. Immunocastrated and surgically castrated male pigs shows significant increase of 3betaHSD expression. The mRNA expression is generally much greater from the 3betaHSD than from the 17betaHSD gene)
Names used: 17beta-hydroxysteroid dehydrogenase; 17betaHSD; 3beta-hydroxysteroid dehydrogenase; 3betaHSD

Kristan, K.; Stojan, J.; Adamski, J.; Lanisnik Rizner, T. Rational design of novel mutants of fungal 17beta-hydroxysteroid dehydrogenase (2007), J. Biotechnol., 129, 123-130.
Organisms: Curvularia lunata
Protein: 17HSDcl (O93874)
Substrates and products: 4-estrene-3,17-dione + NADH + H+ <=> 4-estrene-17beta-ol-3-one + NAD+; 4-estrene-3,17-dione + NADPH + H+ <=> 4-estrene-17beta-ol-3-one + NADP+; 5alpha-androstane-3,17-dione + NADH + H+ <=> 5alpha-androstane-17beta-ol-3-one + NAD+; androst-4-ene-3,17-dione + NADH + H+ <=> testosterone + NAD+; estrone + NADH + H+ <=> estradiol + NAD+
Cofactors: NAD+ (wild-type enzyme shows no activity with NADP+); NADH (wild-type enzyme shows no activity with NADPH); NADP+ (mutant enzyme Y49D show activity with NADP+, wild-type enzyme shows no activity); NADPH (mutant enzyme Y49D show activity with NADPH, wild-type enzyme shows no activity)
KM: 0.000088 mM for NADP+ (25°C, pH 8.0, wild-type enzyme, cosubstrate: 4-estrene-17beta-ol-3-one); 0.00019 mM for NADP+ (25°C, pH 8.0, mutant enzyme H164W, cosubstrate: 4-estrene-17beta-ol-3-one); 0.00028 mM for NADP+ (25°C, pH 8.0, mutant enzyme H164G, cosubstrate: 4-estrene-17beta-ol-3-one); 0.00035 mM for NADPH (25°C, pH 8.0, mutant enzyme H164G, cosubstrate: 4-estrene-3,17-dione); 0.0004 mM for NADPH (25°C, pH 8.0, mutant enzyme H164W, cosubstrate: 4-estrene-3,17-dione); 0.0065 mM for NADPH (25°C, pH 8.0, wild-type enzyme, cosubstrate: 4-estrene-3,17-dione); 0.16 mM for NADPH (25°C, pH 8.0, mutant enzyme Y49D, cosubstrate: 4-estrene-3,17-dione); 0.5 mM for NAD+ (25°C, pH 8.0, mutant enzyme Y49D, cosubstrate: 4-estrene-17beta-ol-3-one); 0.86 mM for NADH (25°C, pH 8.0, mutant enzyme Y49D, cosubstrate: 4-estrene-3,17-dione); 9 mM for NADP+ (25°C, pH 8.0, mutant enzyme Y49D, cosubstrate: 4-estrene-17beta-ol-3-one)
kcat: 0.065 s-1 for NADPH (25°C, pH 8.0, mutant enzyme Y49D, cosubstrate: 4-estrene-3,17-dione); 0.24 s-1 for NAD+ (25°C, pH 8.0, mutant enzyme Y49D, cosubstrate: 4-estrene-17beta-ol-3-one); 0.27 s-1 for NADH (25°C, pH 8.0, mutant enzyme Y49D, cosubstrate: 4-estrene-3,17-dione); 0.54 s-1 for NADP+ (25°C, pH 8.0, mutant enzyme Y49D, cosubstrate: 4-estrene-17beta-ol-3-one); 0.65 s-1 for NADP+ (25°C, pH 8.0, wild-type enzyme, cosubstrate: 4-estrene-17beta-ol-3-one); 1.8 s-1 for NADPH (25°C, pH 8.0, mutant enzyme H164W, cosubstrate: 4-estrene-3,17-dione); 1.9 s-1 for NADPH (25°C, pH 8.0, mutant enzyme H164G, cosubstrate: 4-estrene-3,17-dione); 3.1 s-1 for NADP+ (25°C, pH 8.0, mutant enzyme H164W, cosubstrate: 4-estrene-17beta-ol-3-one); 3.8 s-1 for NADPH (25°C, pH 8.0, wild-type enzyme, cosubstrate: 4-estrene-3,17-dione); 4.7 s-1 for NADP+ (25°C, pH 8.0, mutant enzyme H164G, cosubstrate: 4-estrene-17beta-ol-3-one)
Variants: H164G (mutation results in a conformation of the enzyme that possesses a higher catalytic activity); H164W (mutation results in a conformation of the enzyme that possesses a higher catalytic activity); V161G (mutation increases the initial rates for the conversion of androstenedione to testosterone); Y212A (mutation increases the initial rates for the conversion of androstenedione to testosterone); Y49D (mutation changes the coenzyme specificity of the enzyme. The mutant can convert the steroids not only in the presence of NADP+ and NADPH, but also in the presence of NADH and NAD+)
Cloning: expressed as GST-fusion proteins in Escherichia coli JM107 cells
Names used: 17beta-HSDcl; 17beta-hydroxysteroid dehydrogenase

Blanchard, P.G.; Luu-The, V. Differential androgen and estrogen substrates specificity in the mouse and primates type 12 17beta-hydroxysteroid dehydrogenase (2007), J. Endocrinol., 194, 449-455.
Organisms: Mus musculus
Protein: Hsd17b12 (Q0VGQ1) (HEK-293 cells stably expressing 17beta-HSD12)
Substrates and products: 4-androstenedione + NAD(P)H + H+ -> testosterone + NAD(P)+; androsterone + NAD(P)H -> 5alpha-androstane-3alpha,17beta-diol + NAD(P)+ + H+; dehydroepiandrosterone + NAD(P)H -> 5-androstene-3beta,17beta-diol + NAD(P)+
Source tissue: adipose tissue (retroperitonea, high mRNA expression); adrenal gland (low mRNA expression); bronchus (low mRNA expression); clitoral gland (high mRNA expression); colon (low mRNA expression); heart (low mRNA expression); kidney (low mRNA expression); liver (low mRNA expression); mammary gland (low mRNA expression); ovary (low mRNA expression); pituitary gland (low mRNA expression); preputial gland (high mRNA expression); spleen (low mRNA expression); stomach (low mRNA expression); thymus (low mRNA expression); uterus (low mRNA expression); vagina (low mRNA expression)
Names used: 17beta-HSD12

Frotscher, M.; Ziegler, E.; Marchais-Oberwinkler, S.; Kruchten, P.; Neugebauer, A.; Fetzer, L.; Scherer, C.; Mueller-Vieira, U.; Messinger, J.; Thole, H.; Hartmann, R.W. Design, synthesis, and biological evaluation of (hydroxyphenyl)naphthalene and -quinoline derivatives: potent and selective nonsteroidal inhibitors of 17beta-hydroxysteroid dehydrogenase type 1 (17beta-HSD1) for the treatment of estrogen-dependent disease (2008), J. Med. Chem., 51, 2158-2169.
Organisms: Homo sapiens
Protein: HSD17B1 (P14061)
Substrates and products: estrone + NADPH + H+ -> estradiol-17beta + NADP+
Inhibitors (-): 2-(3-hydroxyphenyl)quinolin-6-ol (0.001 mM, 63% inhibition, substrate: estrone); 3-(2-naphthyl)phenol (0.001 mM, 61% inhibition, substrate: estrone); 3-(3-hydroxyphenyl)quinolin-7-ol (0.001 mM, 57% inhibition, substrate: estrone); 3-(6-hydroxy-2-naphthyl)benzoic acid (0.001 mM, 76% inhibition, substrate: estrone); 3-(quinolin-3-yl)phenol (0.001 mM, 18% inhibition, substrate: estrone); 5-(6-hydroxy-2-naphthyl)pyridin-3-ol (0.001 mM, 58% inhibition, substrate: estrone); 6-(3-hydroxyphenyl)-1-naphthol (0.001 mM, 23% inhibition, substrate: estrone); 6-(3-hydroxyphenyl)-2-naphthol (0.0001 mM, 91% inhibition, substrate: estrone); 6-(3-hydroxyphenyl)-3,4-dihydronaphthalen-1(2H)-one (0.001 mM, 23% inhibition, substrate: estrone); 6-(4-hydroxyphenyl)-1-naphthol (0.001 mM, 55% inhibition, substrate: estrone); 6-pyridin-3-yl-2-naphthol (0.001 mM, 32% inhibition, substrate: estrone); 6-[4-(hydroxymethyl)phenyl]-2-naphthol (0.001 mM, 13% inhibition, substrate: estrone); 7-(3-hydroxyphenyl)-2-naphthol (0.001 mM, 62% inhibition, substrate: estrone); N-[3-(6-hydroxy-2-naphthyl)phenyl]acetamide (0.001 mM, 19% inhibition, substrate: estrone)
Source tissue: breast cancer cell (17beta-HSD1 is overexpressed in many breast tumors); placenta
Application: medicine (17beta-HSD1 is overexpressed in many breast tumors. Thus, it is an attractive target for the treatment of these diseases)
Names used: 17beta-HSD1; 17beta-hydroxysteroid dehydrogenase type 1

Brown, K.A.; Sayasith, K.; Bouchard, N.; Lussier, J.G.; Sirois, J. Molecular cloning of equine 17beta-hydroxysteroid dehydrogenase type 1 and its downregulation during follicular luteinization in vivo (2007), J. Mol. Endocrinol., 38, 67-78.
Organisms: Equus caballus
Protein: HSD17B1 (A3QRK1)
Source tissue: mature ovarian follicle (high levels of 17betaHSD1 transcript are detected. Downregulation during follicular luteinization); placenta
Names used: 17beta-hydroxysteroid dehydrogenase type 1; 17betaHSD1

Luu-The, V.; Ferraris, C.; Duche, D.; Belanger, P.; Leclaire, J.; Labrie, F. Steroid metabolism and profile of steroidogenic gene expression in Episkin: high similarity with human epidermis (2007), J. Steroid Biochem. Mol. Biol., 107, 30-36.
Organisms: Homo sapiens
Source tissue: epidermis EpiskinTM is a cultured human epidermis. 17beta-hydroxysteroid dehydrogenase and 3alpha-hydroxysteroid dehdyrogenase activities are present at moderate levels in EpiskinTM, while 3beta-hydroxysteroid dehdyrogenase activity is low

Ohno, S.; Nishikawa, K.; Honda, Y.; Nakajin, S. Expression in E. coli and tissue distribution of the human homologue of the mouse Ke 6 gene, 17beta-hydroxysteroid dehydrogenase type 8 (2008), Mol. Cell. Biochem., 309, 209-215.
Organisms: Homo sapiens
Substrates and products: 5-androstene-3beta,17beta-diol + NAD+ -> 5-androstene-3-beta-ol-17-one + NADH (5.9% of the activity with estradiol); 5alpha-dihydrotestosterone + NAD+ -> 5alpha-androstan-3,17-dione + NADH + H+ (3.2% of the activity with estradiol); estradiol-17beta + NAD+ -> estrone + NADH + H+ (enzyme catalyzes the reduction of estrone to estradiol, the rate is 2.3% of the activity with estradiol); testosterone + NAD+ -> 4-androstene-3,17-dione + NADH + H+ (2.4% of the activity with estradiol)
KM: 0.0464 mM for testosterone (37°C, pH 7.4); 0.118 mM for estradiol (37°C, pH 7.4)
Source tissue: brain; cerebellum; heart; kidney; kidney (high expression); liver; lung; ovary; placenta; placenta (high expression); prostate; prostate (high expression); small intestine; stomach; testis
Subunits: x * 32000, SDS-PAGE
Molecular weight: 32000 Da (x * 32000, SDS-PAGE)
Cloning: expression in Escherichia coli as an enzymatically active His-tag fusion protein
Names used: 17beta-HSD type 8; 17beta-hydroxysteroid dehydrogenase type 8

Saloniemi, T.; Lamminen, T.; Huhtinen, K.; Welsh, M.; Saunders, P.; Kujari, H.; Poutanen, M. Activation of androgens by hydroxysteroid (17beta) dehydrogenase 1 in vivo as a cause of prenatal masculinization and ovarian benign serous cystadenomas (2007), Mol. Endocrinol., 21, 2627-2636.
Organisms: Homo sapiens
Protein: cotE (P14016)
Natural substrates and products: androstenedione + NAD(P)H + H+ -> testosterone + NADP+; estrone + NAD(P)H + H+ -> estradiol + NAD(P)+
Cloning: transgenic mouse lines universally overexpressing human HSD17B1 are generated and characterized at fetal and adult ages
Application: medicine (disease iondications for HSD17B1 inhibitors in disorders in the female reproductive organs associated with enhanced androgen action, such as ovarian serous cystadenomas)
Names used: HSD17B1

Parthasarathy, C.; Balasubramanian, K. Assessment of in vitro effects of metyrapone on Leydig cell steroidogenesis (2008), Steroids, 73, 328-338.
Organisms: Rattus norvegicus
Source tissue: Leydig cell (3beta- and 17beta-hydroxysteroid dehydrogenase are not altered in metyrapone-treated cells)
Names used: 17beta-HSD; 3beta-HSD

Fournier, D.; Poirier, D.; Mazumdar, M.; Lin, S.X. Design and synthesis of bisubstrate inhibitors of type 1 17beta-hydroxysteroid dehydrogenase: overview and perspectives (2008), Eur. J. Med. Chem., 43, 2298-2306.
Organisms: Homo sapiens
Protein: HSD17B1 (P14061)
Substrates and products: dehydroepiandrosterone + NAD(P)H -> androst-5-ene-3beta,17beta-diol + NAD(P)+; estradiol-17beta + NAD(P)+ -> estrone + NAD(P)H + H+
Cofactors: NAD(P)+
Inhibitors (-): (16alpa,17beta)-16-(3-bromopropyl)estra-1(10),2,4-triene-3,17-diol (EM-251); (3-amino-5-[13-[(16beta,17beta)-3,17-dihydroxyestra-1(10),2,4-trien-16-yl]tridecyl]phenyl)acetic acid; (3-[(4-aminophenyl)carbonyl]-5-[13-[(16beta,17beta)-3,17-dihydroxyestra-1(10),2,4-trien-16-yl]tridecyl]phenyl)acetic acid; (3-[13-[(16beta,17beta)-3,17-dihydroxyestra-1(10),2,4-trien-16-yl]tridecyl]phenyl)acetic acid; 5'-O-[9-[(16beta,17beta)-3,17-dihydroxyestra-1(10),2,4-trien-16-yl]nonanoyl]adenosine (EM-1745, bisubstrate inhibitor of 17beta-HSD1); EM-1745 (bisubstrate inhibitor of 17beta-HSD1); N-butyl-6-[[(6beta,17beta)-3,17-dihydroxyestra-1(10),2,4-trien-6-yl]oxy]-N-methylhexanamide; N-butyl-6-[[(6beta,17beta)-3,17-dihydroxyestra-1(10),2,4-trien-6-yl]sulfanyl]-N-methylhexanamide (EM-678); N-butyl-7-[(6beta,17beta)-3,17-dihydroxyestra-1(10),2,4-trien-6-yl]-N-methylheptanamide
Names used: 17beta-HSD1; type 1 17beta-hydroxysteroid dehydrogenase

Bak, B.; Carpio, L.; Kipp, J.L.; Lamba, P.; Wang, Y.; Ge, R.S.; Hardy, M.P.; Mayo, K.E.; Bernard, D.J. Activins regulate 17beta-hydroxysteroid dehydrogenase type I transcription in murine gonadotrope cells (2009), J. Endocrinol., 201, 89-104.
Organisms: Mus musculus
Substrates and products: estradiol-17beta + NAD(P)+ -> estrone + NAD(P)H + H+
Cofactors: NAD(P)+
Activators (+): activin A stimulates an increase in transcription and enzymatic activity in LbetaT2 cells
Source tissue: LbetaT2 cell
Names used: 17beta-HSD1; 17beta-hydroxysteroid dehydrogenase type I

Marchais-Oberwinkler, S.; Kruchten, P.; Frotscher, M.; Ziegler, E.; Neugebauer, A.; Bhoga, U.; Bey, E.; Mueller-Vieira, U.; Messinger, J.; Thole, H.; Hartmann, R.W. Substituted 6-phenyl-2-naphthols. Potent and selective nonsteroidal inhibitors of 17beta-hydroxysteroid dehydrogenase type 1 (17beta-HSD1): design, synthesis, biological evaluation, and pharmacokinetics (2008), J. Med. Chem., 51, 4685-4698.
Organisms: Homo sapiens
Protein: HSD17B1 (P14061)
Substrates and products: estradiol-17beta + NAD+ -> estrone + NADH + H+; estradiol-17beta + NADP+ -> estrone + NADPH + H+
Cofactors: NAD+; NADP+
Inhibitors (-): (2E)-3-[2-hydroxy-6-(3-hydroxyphenyl)-1-naphthyl]-N-methylacrylamide 58% inhibition at 0.001 mM; (2E)-3-[2-hydroxy-6-(3-hydroxyphenyl)-1-naphthyl]-N-phenylacrylamide 60% inhibition at 0.001 mM; 1-bromo-6-(3-hydroxyphenyl)-2-naphthol 88% inhibition at 0.001 mM; 2-hydroxy-6-(3-hydroxyphenyl)-N-(5-methyl-1,3,4-thiadiazol-2-yl)-1-naphthamide 73% inhibition at 0.001 mM; 2-hydroxy-6-(3-hydroxyphenyl)-N-methyl-1-naphthamide 76% inhibition at 0.001 mM; 2-hydroxy-6-(3-hydroxyphenyl)-N-phenyl-1-naphthamide 80% inhibition at 0.001 mM; 2-hydroxy-N,6-bis(3-hydroxyphenyl)-1-naphthamide 70% inhibition at 0.001 mM; 3-hydroxy-7-(3-hydroxyphenyl)-1-naphthonitrile 99% inhibition at 0.001 mM; 3-hydroxy-7-(3-hydroxyphenyl)-N-methyl-2-naphthamide 18% inhibition at 0.001 mM; 3-hydroxy-7-(3-hydroxyphenyl)-N-phenyl-2-naphthamide 62% inhibition at 0.001 mM; 3-[2-hydroxy-6-(3-hydroxyphenyl)-1-naphthyl]-N-methylpropanamide 80% inhibition at 0.001 mM; 6-(3-hydroxyphenyl)-1-((4-methylphenyl)sulfonyl)-2-naphthol 75% inhibition at 0.001 mM; 6-(3-hydroxyphenyl)-1-(morpholin-4-ylcarbonyl)-2-naphthol 62% inhibition at 0.001 mM; 6-(3-hydroxyphenyl)-1-(phenylsulfonyl)-2-naphthol 33% inhibition at 0.001 mM; 6-(3-hydroxyphenyl)-1-(piperazin-1-ylcarbonyl)-2-naphthol 45% inhibition at 0.001 mM; 6-(3-hydroxyphenyl)-1-(piperidin-1-ylcarbonyl)-2-naphthol 73% inhibition at 0.001 mM; 6-(3-hydroxyphenyl)-1-phenyl-2-naphthol 89% inhibition at 0.001 mM; 6-(3-hydroxyphenyl)-2-naphthol 94% inhibition at 0.001 mM; 7-hydroxy-3-(3-hydroxyphenyl)-1-naphthonitrile 53% inhibition at 0.001 mM; not inhibited by 2-hydroxy-6-(3-hydroxyphenyl)-N-pyridin-2-yl-1-naphthamide and 2-hydroxy-6-(3-hydroxyphenyl)-N-(pyrimidin-2-yl)-1-naphthamide
Source tissue: placenta
Cloning: expressed in Sf9 insect cells
Names used: 17beta-HSD1; 17beta-hydroxysteroid dehydrogenase type 1
IC50 (mM): 0.00002 in 20 mM KH2PO4, pH 7.4, at 25°C Homo sapiens 6-(3-hydroxyphenyl)-1-phenyl-2-naphthol 0.00004 in 20 mM KH2PO4, pH 7.4, at 25°C Homo sapiens 1-bromo-6-(3-hydroxyphenyl)-2-naphthol 0.000116 in 20 mM KH2PO4, pH 7.4, at 25°C Homo sapiens 6-(3-hydroxyphenyl)-2-naphthol

El-Kabbani, O.; Scammells, P.J.; Gosling, J.; Dhagat, U.; Endo, S.; Matsunaga, T.; Soda, M.; Hara, A. Structure-guided design, synthesis, and evaluation of salicylic acid-based inhibitors targeting a selectivity pocket in the active site of human 20alpha-hydroxysteroid dehydrogenase (AKR1C1) (2009), J. Med. Chem., 52, 3259-3264.
Organisms: Homo sapiens
Substrates and products: S-tetralol + NADP+ -> ?
Cofactors: NADPH
Inhibitors (-): 3,5-dibromosalicylic acid; 3-bromo-5-phenylsalicylic acid; 3-phenyl-5-bromosalicylic acid
Ki: 0.000004 mM for 3-bromo-5-phenylsalicylic acid (pH not specified in the publication, 25°C); 0.000009 mM for 3,5-dibromosalicylic acid (pH not specified in the publication, 25°C); 0.000082 mM for 3,5-dibromosalicylic acid (pH not specified in the publication, 25°C); 0.000087 mM for 3-bromo-5-phenylsalicylic acid (pH not specified in the publication, 25°C); 0.00014 mM for 3-phenyl-5-bromosalicylic acid (pH not specified in the publication, 25°C); 0.00197 mM for 3-phenyl-5-bromosalicylic acid (pH not specified in the publication, 25°C); 0.0042 mM for 3-bromo-5-phenylsalicylic acid (pH not specified in the publication, 25°C); 0.0182 mM for 3-bromo-5-phenylsalicylic acid (pH not specified in the publication, 25°C); 0.021 mM for 3-phenyl-5-bromosalicylic acid (pH not specified in the publication, 25°C); 0.023 mM for 3,5-dibromosalicylic acid (pH not specified in the publication, 25°C); 0.0457 mM for 3,5-dibromosalicylic acid (pH not specified in the publication, 25°C)
IC50: 0.00046 mM for 3-bromo-5-phenylsalicylic acid (pH not specified in the publication, 25°C)
Temperature optimum: 25 °C (assay at)
Cloning: expressed in Escherichia coli
Names used: 20alpha-hydroxysteroid dehydrogenase; AKR1C1; AKR1C2; AKR1C3; AKR1C4

Lota, R.K.; Olusanjo, M.S.; Dhanani, S.; Owen, C.P.; Ahmed, S. Synthesis, biochemical evaluation and rationalisation of the inhibitory activity of a range of 4-hydroxyphenyl ketones as potent and specific inhibitors of the type 3 of 17beta-hydroxysteroid dehydrogenase (17beta-HSD3) (2008), J. Steroid Biochem. Mol. Biol., 111, 128-137.
Organisms: Rattus norvegicus
Substrates and products: estradiol-17beta + NADP+ -> estrone + NADPH + H+
Cofactors: NADP+
Inhibitors (-): 1-(4-hydroxy-phenyl)-butan-1-one (weak inhibitor with 35.1% inhibition at 0.1 mM); 1-(4-hydroxy-phenyl)-decan-1-one (weak inhibitor with 28.2% inhibition at 0.1 mM); 1-(4-hydroxy-phenyl)-dodecan-1-one (weak inhibitor with 42.5% inhibition at 0.1 mM); 1-(4-hydroxy-phenyl)-ethanone (weak inhibitor with 20.8% inhibition at 0.1 mM); 1-(4-hydroxy-phenyl)-heptan-1-one (weak inhibitor with 47.6% inhibition at 0.1 mM); 1-(4-hydroxy-phenyl)-hexan-1-one (weak inhibitor with 45.7% inhibition at 0.1 mM); 1-(4-hydroxy-phenyl)-octan-1-one (weak inhibitor with 36.9% inhibition at 0.1 mM); 1-(4-hydroxy-phenyl)-pentan-1-one (weak inhibitor with 39.8% inhibition at 0.1 mM); 1-(4-hydroxy-phenyl)-propan-1-one (weak inhibitor with 17.5% inhibition at 0.1 mM); 1-(4-hydroxy-phenyl)-undecan-1-one (weak inhibitor with 30.6% inhibition at 0.1 mM); 1-(4-hydroxyphenyl)-nonan-1-one (weak inhibitor with 36.3% inhibition at 0.1 mM); 2-phenylethyl (2E)-3-phenylprop-2-enoate; 5,6,7-trihydroxy-2-phenyl-4H-chromen-4-one; 7-hydroxy-2-phenyl-4H-chromen-4-one; 7-hydroxyflavone (weak inhibitor with 14.2% inhibition at 0.1 mM); baicalein (weak inhibitor with 7.2% inhibition at 0.1 mM); cyclobutyl-(4-hydroxyphenyl)-methanone (weak inhibitor with 43.9% inhibition at 0.1 mM); cycloheptyl-(4-hydroxyphenyl)-methanone (weak inhibitor with 47.2% inhibition at 0.1 mM); cyclohexyl-(4-hydroxyphenyl)-methanone (weak inhibitor with 47.2% inhibition at 0.1 mM); cyclopentyl-(4-hydroxyphenyl)-methanone (weak inhibitor with 49.5% inhibition at 0.1 mM); N-benzyl-2-oxo-2H-chromene-3-carboxamide
Localisation: microsome
Source tissue: testis
Names used: 17beta-HSD1; 17beta-hydroxysteroid dehydrogenase type 1

Bellemare, V.; Laberge, P.; Noel, S.; Tchernof, A.; Luu-The, V. Differential estrogenic 17beta-hydroxysteroid dehydrogenase activity and type 12 17beta-hydroxysteroid dehydrogenase expression levels in preadipocytes and differentiated adipocytes (2009), J. Steroid Biochem. Mol. Biol., 114, 129-134.
Organisms: Homo sapiens
Substrates and products: estradiol-17beta + NADP+ -> estrone + NADPH + H+
Cofactors: NADP+
Source tissue: adipocyte; preadipocyte
Names used: 17beta-HSD1; estrogenic 17beta-hydroxysteroid dehydrogenase

Kruchten, P.; Werth, R.; Bey, E.; Oster, A.; Marchais-Oberwinkler, S.; Frotscher, M.; Hartmann, R.W. Selective inhibition of 17beta-hydroxysteroid dehydrogenase type 1 (17betaHSD1) reduces estrogen responsive cell growth of T47-D breast cancer cells (2009), J. Steroid Biochem. Mol. Biol., 114, 200-206.
Organisms: Homo sapiens
Substrates and products: estrone + NADPH + H+ -> estradiol-17beta + NADP
Cofactors: NADPH dependent on
Inhibitors (-): 1,1':4',1''-terphenyl-3,3''-diol; 3,3'-pyridine-2,5-diyldiphenol; 3-[4-(4-hydroxyphenyl)thiophen-2-yl]phenol; 3-[5-(4-hydroxyphenyl)thiophen-2-yl]phenol; 3-[5-(4-hydroxyphenyl)thiophen-3-yl]phenol; 4-[5-(3-hydroxyphenyl)thiophen-2-yl]-2-methylphenol
Source tissue: T-47D cell
Names used: 17beta-hydroxysteroid dehydrogenase type 1; 17betaHSD1
IC50 (mM): 0.000046 at 37°C in phosphate buffer (50 mM) with 20% (v/v) glycerol and 1 mM EDTA Homo sapiens 4-[5-(3-hydroxyphenyl)thiophen-2-yl]-2-methylphenol 0.000069 at 37°C in phosphate buffer (50 mM) with 20% (v/v) glycerol and 1 mM EDTA Homo sapiens 3-[5-(4-hydroxyphenyl)thiophen-2-yl]phenol 0.000077 at 37°C in phosphate buffer (50 mM) with 20% (v/v) glycerol and 1 mM EDTA Homo sapiens 3-[4-(4-hydroxyphenyl)thiophen-2-yl]phenol 0.000101 at 37°C in phosphate buffer (50 mM) with 20% (v/v) glycerol and 1 mM EDTA Homo sapiens 3,3'-pyridine-2,5-diyldiphenol 0.000151 at 37°C in phosphate buffer (50 mM) with 20% (v/v) glycerol and 1 mM EDTA Homo sapiens 3-[5-(4-hydroxyphenyl)thiophen-3-yl]phenol 0.000173 at 37°C in phosphate buffer (50 mM) with 20% (v/v) glycerol and 1 mM EDTA Homo sapiens 1,1':4',1''-terphenyl-3,3''-diol

Al-Soud, Y.A.; Bey, E.; Oster, A.; Marchais-Oberwinkler, S.; Werth, R.; Kruchten, P.; Frotscher, M.; Hartmann, R.W. The role of the heterocycle in bis(hydroxyphenyl)triazoles for inhibition of 17beta-hydroxysteroid dehydrogenase (17beta-HSD) type 1 and type 2 (2009), Mol. Cell. Endocrinol., 301, 212-215.
Organisms: Homo sapiens
Substrates and products: estradiol-17beta + NAD(P)+ => estrone + NAD(P)H + H+; estrone + NADPH -> estradiol + NADP+ + H+; estrone + NADPH + H+ -> estradiol + NADP+
Cofactors: NAD(P)+
Inhibitors (-): 3,3'-(1-methyl-1H-1,2,4-triazole-3,5-diyl)diphenol; 3,3'-(1-phenyl-1H-1,2,4-triazole-3,5-diyl)diphenol; 3,3'-(1H-1,2,3-triazole-1,4-diyl)diphenol (17% inhibition at 0.001 mM); 3-[1-(4-hydroxyphenyl)-1H-1,2,3-triazol-4-yl]phenol; 3-[3-(4-hydroxyphenyl)-1-methyl-1H-1,2,4-triazol-5-yl]phenol; 3-[3-(4-hydroxyphenyl)-1-phenyl-1H-1,2,4-triazol-5-yl]phenol; 3-[4-(4-hydroxyphenyl)-1H-1,2,3-triazol-1-yl]phenol; 3-[5-(4-hydroxyphenyl)-1-methyl-1H-1,2,4-triazol-3-yl]phenol; 3-[5-(4-hydroxyphenyl)-1-phenyl-1H-1,2,4-triazol-3-yl]phenol; not inhibited by 3,3'-(1-methyl-1H-1,2,4-triazole-3,5-diyl)diphenol, 3-[5-(4-hydroxyphenyl)-1-methyl-1H-1,2,4-triazol-3-yl]phenol, 3-[3-(4-hydroxyphenyl)-1-methyl-1H-1,2,4-triazol-5-yl]phenol, 3,3'-(1-phenyl-1H-1,2,4-triazole-3,5-diyl)diphenol, 3-[5-(4-hydroxyphenyl)-1-phenyl-1H-1,2,4-triazol-3-yl]phenol, and 3-[3-(4-hydroxyphenyl)-1-phenyl-1H-1,2,4-triazol-5-yl]phenol
IC50: 0.00084 mM for 3-[1-(4-hydroxyphenyl)-1H-1,2,3-triazol-4-yl]phenol; 0.00084 mM for 3-[4-(4-hydroxyphenyl)-1H-1,2,3-triazol-1-yl]phenol; 0.00084 mM for 3-[4-(4-hydroxyphenyl)-1H-1,2,3-triazol-1-yl]phenol (37°C, pH not specified in the publication); 0.00132 mM for 3-[1-(4-hydroxyphenyl)-1H-1,2,3-triazol-4-yl]phenol; 0.00132 mM for 3-[1-(4-hydroxyphenyl)-1H-1,2,3-triazol-4-yl]phenol (37°C, pH not specified in the publication); 0.017 mM for 3,3'-(1H-1,2,3-triazole-1,4-diyl)diphenol; 0.017 mM for 3,3'-(1H-1,2,3-triazole-1,4-diyl)diphenol (37°C, pH not specified in the publication); 0.02 mM for 3-[5-(4-hydroxyphenyl)-1-methyl-1H-1,2,4-triazol-3-yl]phenol (37°C, pH not specified in the publication); 0.021 mM for 3-[3-(4-hydroxyphenyl)-1-methyl-1H-1,2,4-triazol-5-yl]phenol (37°C, pH not specified in the publication); 0.041 mM for 3,3'-(1-phenyl-1H-1,2,4-triazole-3,5-diyl)diphenol (37°C, pH not specified in the publication); 0.044 mM for 3-[5-(4-hydroxyphenyl)-1-phenyl-1H-1,2,4-triazol-3-yl]phenol (37°C, pH not specified in the publication); 40.88 mM for 3-[1-(4-hydroxyphenyl)-1H-1,2,3-triazol-4-yl]phenol (37°C, pH not specified in the publication); 46.94 mM for 3-[4-(4-hydroxyphenyl)-1H-1,2,3-triazol-1-yl]phenol (37°C, pH not specified in the publication)
Localisation: cytosol
Source tissue: placenta
Temperature optimum: 37 °C (assay at)
Names used: (17beta-HSD) type 1; (17beta-HSD) type 2; 17beta-HSD1; 17beta-hydroxysteroid dehydrogenase; 17beta-hydroxysteroid dehydrogenase type 1